Functional roles, each with the reactions it catalyses.

Acetylornithine deacetylase (EC 3.5.1.16)
  H2O + N-Acetylornithine <=> Acetate + Ornithine (rxn00469)
Ornithine carbamoyltransferase (EC 2.1.3.3)
  Ornithine + Carbamoylphosphate <=> Phosphate + H+ + Citrulline (rxn01019)
Argininosuccinate synthase (EC 6.3.4.5)
  ATP + L-Aspartate + Citrulline <=> PPi + AMP + H+ + L-Argininosuccinate (rxn01434)
Argininosuccinate lyase (EC 4.3.2.1)
  L-Argininosuccinate <=> L-Arginine + Fumarate (rxn00802)
Acetylornithine aminotransferase (EC 2.6.1.11)
  2-Oxoglutarate + N-Acetylornithine <=> L-Glutamate + 2-Acetamido-5-oxopentanoate (rxn01637)
Acetylornithine aminotransferase 1 (EC 2.6.1.11)
  2-Oxoglutarate + N-Acetylornithine <=> L-Glutamate + 2-Acetamido-5-oxopentanoate (rxn01637)
N-acetylglutamate synthase (EC 2.3.1.1)
  Acetyl-CoA + L-Glutamate <=> CoA + H+ + N-Acetyl-L-glutamate (rxn00192)
Acetylglutamate kinase (EC 2.7.2.8)
  ATP + N-Acetyl-L-glutamate <=> ADP + n-acetylglutamyl-phosphate (rxn01917)
N-acetyl-gamma-glutamyl-phosphate reductase (EC 1.2.1.38)
  NADP + Phosphate + 2-Acetamido-5-oxopentanoate <=> NADPH + H+ + n-acetylglutamyl-phosphate (rxn02465)
N-succinyl-L,L-diaminopimelate desuccinylase (EC 3.5.1.18)
  H2O + N-Succinyl-L-2,6-diaminopimelate <=> Succinate + LL-2,6-Diaminopimelate (rxn01973)
N-acetylornithine carbamoyltransferase (EC 2.1.3.9)
  Carbamoylphosphate + N-Acetylornithine <=> Phosphate + H+ + N-Acetyl-L-citrulline (rxn05012)
Glutamate N-acetyltransferase (EC 2.3.1.35)
  L-Glutamate + N-Acetylornithine <=> Ornithine + N-Acetyl-L-glutamate (rxn01636)

The SEED subsystem above is Arginine Biosynthesis extended.
Class: Amino Acids and Derivatives > Arginine; urea cycle, polyamines